# BMS-681
Type: synthetic organic

Targets:
- CCR2 [CCR2] (antagonist, selective; pIC50 9.1; human; PMID 25893046)
- CCR5 [CCR5] (antagonist, selective; pIC50 8.6; human; PMID 25893046)